Polyunsaturated fatty acid biosynthesis in Anemone leveillei (Windflower)

Class: Lipid metabolism

Member: Acyl-CoA C20 Delta5-desaturase, gene AL10, UniProt P0DOW2, EC 1.14.19.37
  (11Z,14Z)-eicosadienoyl-CoA + AH2 + O2 = (5Z,11Z,14Z)-eicosatrienoyl-CoA + A + 2 H2O [RHEA:42160] PMID:17384161
  (11Z,14Z,17Z)-eicosatrienoyl-CoA + AH2 + O2 = (5Z,11Z,14Z,17Z)-eicosatetraenoyl-CoA + A + 2 H2O [RHEA:42164] PMID:17384161
  Cofactors: Fe(2+)
  Location: Membrane; Multi-pass membrane protein
  Evidence for the pathway: experimental (PMID:17384161)
Member: Acyl-CoA 5-desaturase AL21, gene AL21, UniProt P0DOW3, EC 1.14.19.37
  (11Z,14Z)-eicosadienoyl-CoA + AH2 + O2 = (5Z,11Z,14Z)-eicosatrienoyl-CoA + A + 2 H2O [RHEA:42160] PMID:17384161
  (11Z,14Z,17Z)-eicosatrienoyl-CoA + AH2 + O2 = (5Z,11Z,14Z,17Z)-eicosatetraenoyl-CoA + A + 2 H2O [RHEA:42164] PMID:17384161
  Cofactors: Fe(2+)
  Location: Membrane; Multi-pass membrane protein
  Evidence for the pathway: experimental (PMID:17384161)
